Reaction: nonadecanoyl-CoA + acetyl-CoA + 4 H(+) = CoA + 3-Oxoheneicosanoyl Coenzyme A
Mass and charge balanced.

The same reaction in each source database:
- BiGG: Acetyl-CoA + Nonadecanoyl Coenzyme A = Coenzyme A + 3-Oxoheneicosanoyl Coenzyme A
- VMH: Coenzyme A + 3-Oxoheneicosanoyl Coenzyme A => Acetyl-CoA + Nonadecanoyl Coenzyme A

Names: Acetyl Coenzyme A C-Acyltransferase

Source identifiers: BiGG HMR_3173, VMH HMR_3173
MetaNetX MNXR158624
